Organism: Homo sapiens
Source: miRTarBase
Content: experimentally tested microRNA to target interactions; genes are those of the organism named

Repressed targets with strong evidence (3):
- ARHGEF25 (Rho guanine nucleotide exchange factor 25): qRT-PCR, Luciferase reporter assay, Western blot (site CUCAGCCGCCUAUUCCCAAGGA, AGGAGAACACCUAGACCCAAGGA); PMID 25645911
- MYC (MYC proto-oncogene, bHLH transcription factor): Luciferase reporter assay, Western blotting, qRT-PCR (site UGCAGGAGCUGCCACCCCAAGGG); PMID 35642054
- SF3B2 (splicing factor 3b subunit 2): qRT-PCR, Luciferase reporter assay, Western blot (site ACCUCUCCCGCAGUUCCCAAGGA, UAAAUAAAGCUGUUUCCCAAGGA); PMID 25645911

Weak evidence from HITS-CLIP, PMID 19536157 (5):
SH3PXD2A, BASP1, SLC30A10, STX1B, LINC02908

Weak evidence from HITS-CLIP, PMID 23313552 (6):
- B4GALT1 (beta-1,4-galactosyltransferase 1)
- ADCY9 (adenylate cyclase 9)
- ZNF417 (zinc finger protein 417)
- SPTBN2 (spectrin beta, non-erythrocytic 2)
- ACY1 (aminoacylase 1)
- ABHD14A-ACY1 (ABHD14A-ACY1 readthrough)

Weak evidence from HITS-CLIP, PMID 23824327 (31):
GPRC5A ITGAL OSMR XIAP XRCC2 ZCCHC8 KLHL40 MED7 SIAH3 DUSP28 RTN2 ZNF568 STRIP2 ZNF431 MYO1H KCNK5 RAB3C RUSF1 MANEAL WFDC6 RBM28 TMEM245 FRMPD4 CFAP263 TMEM178B
SP140L EFTUD2 TIAL1 TMED4 PSMD1 CDC42EP4

Weak evidence from HITS-CLIP, PMID 27418678 (1):
- OR1E1 (olfactory receptor family 1 subfamily E member 1)

Weak evidence from PAR-CLIP, PMID 20371350 (5):
- CCNT1 (cyclin T1)
- L2HGDH (L-2-hydroxyglutarate dehydrogenase)
- NACC2 (NACC family member 2)
- NRBF2 (nuclear receptor binding factor 2)
- SRP9 (signal recognition particle 9)

Weak evidence from PAR-CLIP, PMID 21572407 (4):
- FYCO1 (FYVE and coiled-coil domain autophagy adaptor 1)
- PAICS (phosphoribosylaminoimidazole carboxylase and phosphoribosylaminoimidazolesuccinocarboxamide synthase)
- PARP1 (poly(ADP-ribose) polymerase 1)
- SPTLC2 (serine palmitoyltransferase long chain base subunit 2)

Weak evidence from PAR-CLIP, PMID 22012620 (2):
DNAL1, SMG1

Weak evidence from PAR-CLIP, PMID 23446348 (2):
SCUBE1, TXNIP

Weak evidence from PAR-CLIP, PMID 23592263 (7):
C1D, CDK2, CELF1, NPEPPS, SLC47A1, SLC7A5, SSRP1

Weak evidence from PAR-CLIP, PMID 24398324 (2):
- POGZ (pogo transposable element derived with ZNF domain)
- RMND5A (required for meiotic nuclear division 5 homolog A)

Weak evidence from PAR-CLIP, PMID 26701625 (3):
CSNK1D, RPS6KA4, TEX261

Weak evidence from PAR-CLIP, PMID 27292025 (3):
- PNPLA7 (patatin like domain 7, lysophospholipase)
- SPON2 (spondin 2)
- STX3 (syntaxin 3)

microRNA: hsa-miR-3189-3p
